# ASH2L
Organism: Homo sapiens

Complexes listed under this subunit:
- ASH2L x2 [PDB; PDB:3toj]
- RBBP5, ASH2L [PDB; PDB:4x8n, PDB:4x8p]
- RBBP5 x2, ASH2L x2, KMT2B x2 [PDB; PDB:7bre]
- DPY30 x16, ASH2L x8 [PDB; PDB:4riq, PDB:6e2h]
- KMT2A, RBBP5, ASH2L [PDB; PDB:5f6l, PDB:7w6a]
- HT_DM_Cluster156: RBBP5, DPY30, ASH2L [Compleat; PMID 22036573]
- PITX2-MLL4-ASH2L-RBBP5-PTIP complex: KMT2D, RBBP5, PAXIP1, PITX2, ASH2L [CORUM; PMID 24486544]
- ASCOM complex: KMT2D, TUBB, TUBA4A, NCOA6, RBBP5, KMT2C, ASH2L [CORUM, Compleat; PMID 12482968]